Signed pathway graph from BioCarta. Organism: Homo sapiens.

- AKT1 activates or gives rise to (+) BAD; APAF-1/Caspase 9
- BAD activates or gives rise to (+) CYCS
- BCL2 inhibits (-) CYCS
- BCL2L1 inhibits (-) CYCS
- response to radiation activates or gives rise to (+) tBID 0-0
- response to radiation promotes (+) response to DNA damage stimulus (process)
- response to DNA damage stimulus activates or gives rise to (+) ATM
- ATM activates or gives rise to (+) TP53
- TP53 activates transcription of (+) BAX
- Apoptotic Caspase Substrates activates or gives rise to (+) Apoptotic Caspase Substrates (cleaved) 0-0
- BID activates or gives rise to (+) tBID 0-0
- tBID 0-0 activates or gives rise to (+) BAX
- BAX activates or gives rise to (+) BAX; CYCS
- CYCS activates or gives rise to (+) APAF-1/Caspase 9
- APAF-1/Caspase 9 activates or gives rise to (+) CASP7 0-0; CASP3 0-0; CASP6 0-0
- BAX/BCL-2/BCL-XL is a complex of BCL2L1, BCL2, BAX
- CASP3 activates or gives rise to (+) CASP3 0-0
- CASP3 0-0 activates or gives rise to (+) Apoptotic Caspase Substrates (cleaved) 0-0
- CASP3 0-0 promotes (+) apoptosis (process)
- CASP6 activates or gives rise to (+) CASP6 0-0
- CASP6 0-0 activates or gives rise to (+) Apoptotic Caspase Substrates (cleaved) 0-0
- CASP6 0-0 promotes (+) apoptosis (process)
- CASP7 activates or gives rise to (+) CASP7 0-0
- CASP7 0-0 activates or gives rise to (+) Apoptotic Caspase Substrates (cleaved) 0-0
- CASP7 0-0 promotes (+) apoptosis (process)
- Apoptotic Caspase Substrates (cleaved) 0-0 promotes (+) apoptosis (process)

Genes (12): AKT1, ATM, BAD, BAX, BCL2, BCL2L1, BID, CASP3, CASP6, CASP7, CYCS, TP53

Pathway: apoptotic signaling in response to dna damage